C11orf84: innate immunity interactions
Curated in InnateDB. Organism: Homo sapiens.

YWHAE interacts with C11orf84 (physical association). anti tag coimmunoprecipitation, epithelial cell, embryonic kidney cell line, PMID 20462248; affinity chromatography technology, PMID 20462248